Ankrah2021 - Genome scale metabolic model of Drosophila gut microbe Acetobacter fabarum (BioModels MODEL2002040002): Inorganic Ion  Metabolism
Organism: Acetobacter fabarum
1 reaction and 1 gene.

1. Arsenate reductase, EC 1.20.4.1
   arsenate + 2 Reduced glutathione -> arsenite + Oxidized glutathione + H2O  (cytoplasm)
   Genes: HK20_03065